Reaction catalysed:
- 5-[(5-phospho-1-deoxy-D-ribulos-1-ylimino)methylamino]-1-(5-phospho-beta-D-ribosyl)imidazole-4-carboxamide + L-glutamine = D-erythro-1-(imidazol-4-yl)glycerol 3-phosphate + 5-amino-1-(5-phospho-beta-D-ribosyl)imidazole-4-carboxamide + L-glutamate + H(+)
Rhea reactions: 5-[(5-phospho-1-deoxy-D-ribulos-1-ylimino)methylamino]-1-(5-phospho-beta-D-ribosyl)imidazole-4-carboxamide + L-glutamine = D-erythro-1-(imidazol-4-yl)glycerol 3-phosphate + 5-amino-1-(5-phospho-beta-D-ribosyl)imidazole-4-carboxamide + L-glutamate + H(+) (RHEA:24793)
Pathways recorded on its proteins:
- Amino-acid biosynthesis; L-histidine biosynthesis; L-histidine from 5-phospho-alpha-D-ribose 1-diphosphate (893)

- Marinomonas sp. (strain MWYL1): hisF (A6VTA6)
- Mesorhizobium japonicum (strain LMG 29417 / CECT 9101 / MAFF 303099) (Mesorhizobium loti (strain MAFF 303099)): hisH (Q98CT5), hisF (Q98CT1)
- Metallosphaera sedula (strain ATCC 51363 / DSM 5348 / JCM 9185 / NBRC 15509 / TH2): hisF (A4YI34)
- Methanobrevibacter smithii (strain ATCC 35061 / DSM 861 / OCM 144 / PS): hisF (A5UMZ1)
- Methanocaldococcus jannaschii (strain ATCC 43067 / DSM 2661 / JAL-1 / JCM 10045 / NBRC 100440) (Methanococcus jannaschii): hisH (Q57929), hisF (Q57854)
- Methanocella arvoryzae (strain DSM 22066 / NBRC 105507 / MRE50): hisF (Q0W358)
- Methanococcoides burtonii (strain DSM 6242 / NBRC 107633 / OCM 468 / ACE-M): hisF (Q12UY6)
- Methanococcus aeolicus (strain ATCC BAA-1280 / DSM 17508 / OCM 812 / Nankai-3): hisF (A6UUZ9)
- Methanococcus maripaludis (strain C5 / ATCC BAA-1333): hisF (A4G0J7)
- Methanococcus maripaludis (strain C6 / ATCC BAA-1332): hisF (A9A8U1)
- Methanococcus maripaludis (strain C7 / ATCC BAA-1331): hisF (A6VHY8)
- Methanococcus maripaludis (strain DSM 14266 / JCM 13030 / NBRC 101832 / S2 / LL): hisH1 (P61782), hisH2 (P61783), hisF (P62454)
- Methanococcus vannielii (strain ATCC 35089 / DSM 1224 / JCM 13029 / OCM 148 / SB): hisF (A6UR05)
- Methanocorpusculum labreanum (strain ATCC 43576 / DSM 4855 / Z): hisF (A2STB8)
- Methanoculleus marisnigri (strain ATCC 35101 / DSM 1498 / JR1): hisF (A3CT78)
- Methanopyrus kandleri (strain AV19 / DSM 6324 / JCM 9639 / NBRC 100938): hisH (Q8TV83), hisF (Q8TYW8)
- Methanoregula boonei (strain DSM 21154 / JCM 14090 / 6A8): hisF (A7I616)
- Methanosarcina acetivorans (strain ATCC 35395 / DSM 2834 / JCM 12185 / C2A): hisH (Q8TS91), hisF (Q8TT96)
- Methanosarcina barkeri (strain Fusaro / DSM 804): hisH (Q465U3), hisF (Q46CC5)
- Methanosarcina mazei (strain ATCC BAA-159 / DSM 3647 / Goe1 / Go1 / JCM 11833 / OCM 88) (Methanosarcina frisia): hisH (Q8PVD5), hisF (Q8PW92)
- Methanosphaera stadtmanae (strain ATCC 43021 / DSM 3091 / JCM 11832 / MCB-3): hisF (Q2NI84)
- Methanosphaerula palustris (strain ATCC BAA-1556 / DSM 19958 / E1-9c): hisF (B8GEX3)
- Methanospirillum hungatei JF-1 (strain ATCC 27890 / DSM 864 / NBRC 100397 / JF-1): hisF (Q2FPV1)
- Methanothermobacter thermautotrophicus (strain ATCC 29096 / DSM 1053 / JCM 10044 / NBRC 100330 / Delta H) (Methanobacterium thermoautotrophicum): hisH (O27568), hisF (O27398)
- Methylibium petroleiphilum (strain ATCC BAA-1232 / LMG 22953 / PM1): hisF (A2SE09)
- Methylobacillus flagellatus (strain ATCC 51484 / DSM 6875 / VKM B-1610 / KT): hisF (Q1H4R2)
- Methylobacterium nodulans (strain LMG 21967 / CNCM I-2342 / ORS 2060): hisF (B8IPH3)
- Methylobacterium radiotolerans (strain ATCC 27329 / DSM 1819 / JCM 2831 / NBRC 15690 / NCIMB 10815 / 0-1): hisF (B1LUA2)
- Methylobacterium sp. (strain 4-46): hisF (B0UHR5)
- Methylocella silvestris (strain DSM 15510 / CIP 108128 / LMG 27833 / NCIMB 13906 / BL2): hisF (B8EM84)
- Methylococcus capsulatus (strain ATCC 33009 / NCIMB 11132 / Bath): hisH (Q603K1), hisF (Q603K3)
- Methylorubrum extorquens (strain CM4 / NCIMB 13688) (Methylobacterium extorquens): hisF (B7KPM8)
- Methylorubrum extorquens (strain PA1) (Methylobacterium extorquens): hisF (A9W5U0)
- Methylorubrum populi (strain ATCC BAA-705 / NCIMB 13946 / BJ001) (Methylobacterium populi): hisF (B1ZAD6)
- Micrococcus luteus (strain ATCC 4698 / DSM 20030 / JCM 1464 / CCM 169 / CCUG 5858 / IAM 1056 / NBRC 3333 / NCIMB 9278 / NCTC 2665 / VKM Ac-2230) (Micrococcus lysodeikticus): hisF (C5CBK1)
- Microcystis aeruginosa (strain NIES-843 / IAM M-2473): hisH (B0JFQ9), hisF (B0JY78)
- Moorella thermoacetica (strain ATCC 39073 / JCM 9320): hisH (Q2RGW0), hisF (Q2RGW2)
- Mycobacterium avium (strain 104): hisF (A0QHH6)
- Mycobacterium bovis (strain ATCC BAA-935 / AF2122/97): hisH (P59957), hisF (Q7VEW8)
- Mycobacterium bovis (strain BCG / Pasteur 1173P2): hisF (A1KJ21)
- Mycobacterium bovis (strain BCG / Tokyo 172 / ATCC 35737 / TMC 1019): hisF (C1ANM7)
- Mycobacterium leprae (strain Br4923): hisF (B8ZRB4)
- Mycobacterium leprae (strain TN): hisH (Q9X7C0), hisF (Q9X7C2)
- Mycobacterium marinum (strain ATCC BAA-535 / M): hisF (B2HQA8)
- Mycobacterium sp. (strain JLS): hisF (A3Q125)
- Mycobacterium sp. (strain KMS): hisF (A1UHK2)
- Mycobacterium sp. (strain MCS): hisF (Q1B7H0)
- Mycobacterium tuberculosis (strain ATCC 25177 / H37Ra): hisF (A5U2W1)
- Mycobacterium tuberculosis (strain ATCC 25618 / H37Rv): hisH (P9WMM1), hisF (P9WMM3)
- Mycobacterium tuberculosis (strain CDC 1551 / Oshkosh): hisH (P9WMM0), hisF (P9WMM2)
- Mycobacterium ulcerans (strain Agy99): hisF (A0PP20)
- Mycobacteroides abscessus (strain ATCC 19977 / DSM 44196 / CCUG 20993 / CIP 104536 / JCM 13569 / NCTC 13031 / TMC 1543 / L948) (Mycobacterium abscessus): hisF (B1MBX3)
- Mycolicibacterium gilvum (strain PYR-GCK) (Mycobacterium gilvum (strain PYR-GCK)): hisF (A4T9N2)
- Mycolicibacterium paratuberculosis (strain ATCC BAA-968 / K-10) (Mycobacterium paratuberculosis): hisH (P60600), hisF (P60666)
- Mycolicibacterium smegmatis (strain ATCC 700084 / mc(2)155) (Mycobacterium smegmatis): hisF (A0QX87)
- Mycolicibacterium vanbaalenii (strain DSM 7251 / JCM 13017 / BCRC 16820 / KCTC 9966 / NRRL B-24157 / PYR-1) (Mycobacterium vanbaalenii): hisF (A1T8W7)
- Myxococcus xanthus (strain DK1622): hisF (Q1D4M4)
- Natranaerobius thermophilus (strain ATCC BAA-1301 / DSM 18059 / JW/NM-WN-LF): hisF (B2A6X0)
- Natronomonas pharaonis (strain ATCC 35678 / DSM 2160 / CIP 103997 / JCM 8858 / NBRC 14720 / NCIMB 2260 / Gabara) (Halobacterium pharaonis): hisH (Q3IUP8), hisF (Q3INY2)
- Nautilia profundicola (strain ATCC BAA-1463 / DSM 18972 / AmH): hisF (B9L718)
- Neisseria gonorrhoeae (strain ATCC 700825 / FA 1090): hisH (Q5FA21), hisF (Q5FA23)
- Neisseria gonorrhoeae (strain NCCP11945): hisF (B4RJN3)
- Neisseria meningitidis serogroup A / serotype 4A (strain DSM 15465 / Z2491): hisH (Q9JVH3), hisF (Q9JVH5)
- Neisseria meningitidis serogroup B (strain ATCC BAA-335 / MC58): hisH (Q9K0H2), hisF (Q9K0H4)
- Neisseria meningitidis serogroup C (strain 053442): hisF (A9M2Q5)
- Neisseria meningitidis serogroup C / serotype 2a (strain ATCC 700532 / DSM 15464 / FAM18): hisF (A1KSN6)
- Nitratidesulfovibrio vulgaris (strain ATCC 29579 / DSM 644 / CCUG 34227 / NCIMB 8303 / VKM B-1760 / Hildenborough) (Desulfovibrio vulgaris): hisH (P61779), hisF (P62450)
- Nitratidesulfovibrio vulgaris (strain DP4) (Desulfovibrio vulgaris): hisH (A1VGZ0), hisF (A1VGY9)
- Nitratidesulfovibrio vulgaris (strain DSM 19637 / Miyazaki F) (Desulfovibrio vulgaris): hisH (B8DQX7), hisF (B8DQX6)
- Nitratiruptor sp. (strain SB155-2): hisF (A6Q117)
- Nitrobacter hamburgensis (strain DSM 10229 / NCIMB 13809 / X14): hisF (Q1QRX0)
- Nitrobacter winogradskyi (strain ATCC 25391 / DSM 10237 / CIP 104748 / NCIMB 11846 / Nb-255): hisH1 (Q3SWE9), hisH2 (Q3SPZ6), hisF (Q3SWF1)
- Nitrosococcus oceani (strain ATCC 19707 / BCRC 17464 / JCM 30415 / NCIMB 11848 / C-107): hisH (Q3J6Q3), hisF (Q3J6Q1)
- Nitrosomonas europaea (strain ATCC 19718 / CIP 103999 / KCTC 2705 / NBRC 14298): hisH (Q820D2), hisF (Q820Q0)
- Nitrosomonas eutropha (strain DSM 101675 / C91 / Nm57): hisF (Q0AEU1)
- Nitrosopumilus maritimus (strain SCM1): hisF (A9A5X0)
- Nitrosospira multiformis (strain ATCC 25196 / NCIMB 11849 / C 71): hisH (Q2YAU8), hisF (Q2YAV0)
- Nocardia farcinica (strain IFM 10152): hisH (Q5YYP7), hisF (Q5YYP3)
- Nocardioides sp. (strain ATCC BAA-499 / JS614): hisF (A1SL56)
- Nostoc punctiforme (strain ATCC 29133 / PCC 73102): hisH (B2J1A3)
- Nostoc sp. (strain PCC 7120 / SAG 25.82 / UTEX 2576): hisH (Q8YX49), hisF (Q8YT31)
- Oceanobacillus iheyensis (strain DSM 14371 / CIP 107618 / JCM 11309 / KCTC 3954 / HTE831): hisH (Q8ESS0), hisF (Q8ESS2)
- Oleidesulfovibrio alaskensis (strain ATCC BAA-1058 / DSM 17464 / G20) (Desulfovibrio alaskensis): hisH (Q316L3), hisF (Q316L4)
- Opitutus terrae (strain DSM 11246 / JCM 15787 / PB90-1): hisF (B1ZX57)
- Paenarthrobacter aurescens (strain TC1): hisF (A1R5S1)
- Parabacteroides distasonis (strain ATCC 8503 / DSM 20701 / CIP 104284 / JCM 5825 / NCTC 11152): hisF (A6LDI7)
- Paraburkholderia phymatum (strain DSM 17167 / CIP 108236 / LMG 21445 / STM815) (Burkholderia phymatum): hisF (B2JHX9)
- Paraburkholderia phytofirmans (strain DSM 17436 / LMG 22146 / PsJN) (Burkholderia phytofirmans): hisF (B2SZ59)
- Paraburkholderia xenovorans (strain LB400): hisF (Q13TR0)
- Paracidovorax citrulli (strain AAC00-1) (Acidovorax citrulli): hisF (A1TL06)
- Paracoccus denitrificans (strain Pd 1222): hisF (A1B388)
- Paramagnetospirillum magneticum (strain ATCC 700264 / AMB-1) (Magnetospirillum magneticum): hisF (Q2VYJ0)
- Parasynechococcus marenigrum (strain WH8102): hisH1 (Q7U924), hisH2 (Q7U899), hisF1 (Q7U5M8), hisF2 (Q7U923)
- Parvibaculum lavamentivorans (strain DS-1 / DSM 13023 / NCIMB 13966): hisF (A7HSH0)
- Pasteurella multocida (strain Pm70): hisH (P57921), hisF (Q9CLM0)
- Pectobacterium atrosepticum (strain SCRI 1043 / ATCC BAA-672) (Erwinia carotovora subsp. atroseptica): hisH (Q6D408), hisF (Q6D406)
- Pectobacterium carotovorum subsp. carotovorum (strain PC1): hisF (C6DF71)
- Pelagibacter ubique (strain HTCC1062): hisH (Q4FNT5), hisF (Q4FNT7)
- Pelodictyon phaeoclathratiforme (strain DSM 5477 / BU-1): hisF (B4SFM7)
- Pelotomaculum thermopropionicum (strain DSM 13744 / JCM 10971 / SI): hisF (A5CZ73)
- Persephonella marina (strain DSM 14350 / EX-H1): hisF (C0QPQ6)
- Petrotoga mobilis (strain DSM 10674 / SJ95): hisF (A9BJZ9)
- Phocaeicola vulgatus (strain ATCC 8482 / DSM 1447 / JCM 5826 / CCUG 4940 / NBRC 14291 / NCTC 11154) (Bacteroides vulgatus): hisF (A6L6Z2)
- Photobacterium profundum (strain SS9): hisH (P62448), hisF (P62452)
- Photorhabdus laumondii subsp. laumondii (strain DSM 15139 / CIP 105565 / TT01) (Photorhabdus luminescens subsp. laumondii): hisH (Q7N6I3), hisF (Q7N6I5)
- Picrophilus torridus (strain ATCC 700027 / DSM 9790 / JCM 10055 / NBRC 100828 / KAW 2/3): hisH (Q6KZD3)
- Polaromonas naphthalenivorans (strain CJ2): hisF (A1VK42)
- Polaromonas sp. (strain JS666 / ATCC BAA-500): hisF (Q12FC7)
- Polynucleobacter asymbioticus (strain DSM 18221 / CIP 109841 / QLW-P1DMWA-1) (Polynucleobacter necessarius subsp. asymbioticus): hisF (A4SV20)
- Polynucleobacter necessarius subsp. necessarius (strain STIR1): hisF (B1XSV3)
- Prochlorococcus marinus (strain AS9601): hisF (A2BPR2)
- Prochlorococcus marinus (strain MIT 9211): hisH (A9BB49), hisF (A9BE47)
- Prochlorococcus marinus (strain MIT 9215): hisF (A8G3E4)
- Prochlorococcus marinus (strain MIT 9301): hisF (A3PBF2)
- Prochlorococcus marinus (strain MIT 9312): hisH (Q31AG5), hisF (Q31CA5)
- Prochlorococcus marinus (strain MIT 9313): hisH1 (Q7V959), hisH2 (Q7V6M5), hisF1 (Q7V8Q8), hisF2 (Q7V958)
- Prochlorococcus marinus (strain MIT 9515): hisF (A2BV90)
- Prochlorococcus marinus (strain NATL1A): hisF (A2C0N7)
- Prochlorococcus marinus (strain NATL2A): hisH (Q46JZ5), hisF (Q46GY9)
- Prochlorococcus marinus (strain SARG / CCMP1375 / SS120): hisH (Q7VBF5), hisF (Q7VDF1)
- Prochlorococcus marinus subsp. pastoris (strain CCMP1986 / NIES-2087 / MED4): hisH (Q7V127), hisF (Q7V2P2)
- Prosthecochloris aestuarii (strain DSM 271 / SK 413): hisF (B4S9G0)
- Proteus mirabilis (strain HI4320): hisF (B4ESZ8)
- Pseudarthrobacter chlorophenolicus (strain ATCC 700700 / DSM 12829 / CIP 107037 / JCM 12360 / KCTC 9906 / NCIMB 13794 / A6) (Arthrobacter chlorophenolicus): hisF (B8H6U2)
- Pseudoalteromonas atlantica (strain T6c / ATCC BAA-1087): hisF (Q15RU3)
- Pseudoalteromonas translucida (strain TAC 125): hisF (Q3ICD4)
- Pseudomonas aeruginosa (strain ATCC 15692 / DSM 22644 / CIP 104116 / JCM 14847 / LMG 12228 / 1C / PRS 101 / PAO1): hisH1 (Q9HU42), hisH2 (P72138), hisF1 (Q9HU44), hisF2 (P72139)
- Pseudomonas aeruginosa (strain LESB58): hisF (B7V3N3)
- Pseudomonas aeruginosa (strain UCBPP-PA14): hisF (Q02EM6)
- Pseudomonas entomophila (strain DSM 28517 / CCUG 61470 / CECT 7985 / L48): hisF (Q1I3G8)
- Pseudomonas fluorescens (strain ATCC BAA-477 / NRRL B-23932 / Pf-5): hisH (Q4KJS7), hisF (Q4KJS4)
- Pseudomonas fluorescens (strain Pf0-1): hisH (Q3KJI8), hisF (Q3KJI5)
- Pseudomonas fluorescens (strain SBW25): hisF (C3K6V3)
- Pseudomonas paraeruginosa (strain DSM 24068 / PA7) (Pseudomonas aeruginosa (strain PA7)): hisF (A6VDQ9)
- Pseudomonas putida (strain ATCC 47054 / DSM 6125 / CFBP 8728 / NCIMB 11950 / KT2440): hisH (Q88R44), hisF (Q88R41)
- Pseudomonas putida (strain ATCC 700007 / DSM 6899 / JCM 31910 / BCRC 17059 / LMG 24140 / F1): hisF (A5VX76)
- Pseudomonas putida (strain GB-1): hisF (B0KI45)
- Pseudomonas putida (strain W619): hisF (B1JED1)
- Pseudomonas savastanoi pv. phaseolicola (strain 1448A / Race 6) (Pseudomonas syringae pv. phaseolicola (strain 1448A / Race 6)): hisH (Q48C78), hisF (Q48C81)
- Pseudomonas syringae pv. syringae (strain B728a): hisH (Q4ZLP9), hisF (Q4ZLQ2)
- Pseudomonas syringae pv. tomato (strain ATCC BAA-871 / DC3000): hisH (Q87UG1), hisF (Q87UG4)
- Psychrobacter arcticus (strain DSM 17307 / VKM B-2377 / 273-4): hisH (Q4FPU1), hisF (Q4FPZ3)
- Psychrobacter cryohalolentis (strain ATCC BAA-1226 / DSM 17306 / VKM B-2378 / K5): hisF (Q1Q835)
- Psychrobacter sp. (strain PRwf-1): hisF (A5WHT5)
- Psychromonas ingrahamii (strain DSM 17664 / CCUG 51855 / 37): hisF (A1SVC5)
- Pyrobaculum aerophilum (strain ATCC 51768 / DSM 7523 / JCM 9630 / CIP 104966 / NBRC 100827 / IM2): hisH (Q8ZY40), hisF (Q8ZY16)
- Pyrococcus furiosus (strain ATCC 43587 / DSM 3638 / JCM 8422 / Vc1): hisH (P58789), hisF (P58800)
- Ralstonia nicotianae (strain ATCC BAA-1114 / GMI1000) (Ralstonia solanacearum): hisH (Q8XV83), hisF (Q8XV85)
- Ralstonia pickettii (strain 12J): hisF (B2UEE5)
- Renibacterium salmoninarum (strain ATCC 33209 / DSM 20767 / JCM 11484 / NBRC 15589 / NCIMB 2235): hisH (A9WQ58), hisF (A9WR62)
- Rhizobium meliloti (strain 1021) (Ensifer meliloti) (Sinorhizobium meliloti): hisH (Q92TB1), hisF (Q92TB3)
- Rhizorhabdus wittichii (strain DSM 6014 / CCUG 31198 / JCM 15750 / NBRC 105917 / EY 4224 / RW1) (Sphingomonas wittichii): hisF (A5V9W0)
- Rhodobacter capsulatus (strain ATCC BAA-309 / NBRC 16581 / SB1003): hisF (O30724)
- Rhodococcus erythropolis (strain PR4 / NBRC 100887): hisF (C1A0L6)
- Rhodococcus jostii (strain RHA1): hisF (Q0SHY7)
- Rhodococcus opacus (strain B4): hisF (C1ATY7)
- Rhodopirellula baltica (strain DSM 10527 / NCIMB 13988 / SH1): hisH (Q7ULP3), hisF (Q7UKJ9)
- Rhodopseudomonas palustris (strain ATCC BAA-98 / CGA009): hisH (P60601), hisF (P60667)
- Rhodopseudomonas palustris (strain BisA53): hisF (Q07UQ9)
- Rhodopseudomonas palustris (strain BisB18): hisF (Q21CK1)
- Rhodopseudomonas palustris (strain BisB5): hisF (Q13E40)
- Rhodopseudomonas palustris (strain HaA2): hisF (Q2J340)
- Rhodopseudomonas palustris (strain TIE-1): hisF (B3Q951)
- Rhodospirillum centenum (strain ATCC 51521 / SW): hisF (B6IWI7)
- Rhodospirillum rubrum (strain ATCC 11170 / ATH 1.1.1 / DSM 467 / LMG 4362 / NCIMB 8255 / S1): hisH (Q2RNA5), hisF (Q2RNA7)
- Roseiflexus sp. (strain RS-1): hisF (A5UY52)
- Roseobacter denitrificans (strain ATCC 33942 / OCh 114) (Erythrobacter sp. (strain OCh 114)) (Roseobacter denitrificans): hisF (Q162Q1)
- Ruegeria pomeroyi (strain ATCC 700808 / DSM 15171 / DSS-3) (Silicibacter pomeroyi): hisH (Q5LU93), hisF (Q5LU99)
- Ruegeria sp. (strain TM1040) (Silicibacter sp.): hisF (Q1GEZ3)
- Ruminiclostridium cellulolyticum (strain ATCC 35319 / DSM 5812 / JCM 6584 / H10) (Clostridium cellulolyticum): hisF (B8I5V6)
- Ruthia magnifica subsp. Calyptogena magnifica: hisF (A1AV74)
- Saccharolobus solfataricus (strain ATCC 35092 / DSM 1617 / JCM 11322 / P2) (Sulfolobus solfataricus): hisH (O33777), hisF (O33774)
- Saccharomyces cerevisiae (strain ATCC 204508 / S288c) (Baker's yeast): HIS7 (P33734)
- Saccharophagus degradans (strain 2-40 / ATCC 43961 / DSM 17024): hisF (Q21NH5)
- Salinibacter ruber (strain DSM 13855 / M31): hisH (Q2S299), hisF (Q2S295)
- Salinispora arenicola (strain CNS-205): hisF (A8LX55)
- Salinispora tropica (strain ATCC BAA-916 / DSM 44818 / JCM 13857 / NBRC 105044 / CNB-440): hisF (A4X9P7)
- Salmonella agona (strain SL483): hisF (B5EX44)
- Salmonella arizonae (strain ATCC BAA-731 / CDC346-86 / RSK2980): hisF (A9ML11)
- Salmonella choleraesuis (strain SC-B67): hisH (Q57MS0), hisF (Q57MR8)
- Salmonella dublin (strain CT_02021853): hisF (B5FM46)
- Salmonella enteritidis PT4 (strain P125109): hisF (B5QZL7)
- Salmonella gallinarum (strain 287/91 / NCTC 13346): hisF (B5RBR7)
- Salmonella heidelberg (strain SL476): hisF (B4T9N9)
- Salmonella newport (strain SL254): hisF (B4SX46)
- Salmonella paratyphi A (strain AKU_12601): hisF (B5BFB5)
- Salmonella paratyphi A (strain ATCC 9150 / SARB42): hisH (Q5PDP6), hisF (Q5PDN6)
- Salmonella paratyphi B (strain ATCC BAA-1250 / SPB7): hisF (A9N7S0)
- Salmonella paratyphi C (strain RKS4594): hisF (C0Q1J7)
- Salmonella schwarzengrund (strain CVM19633): hisF (B4TMS0)
- Salmonella typhi: hisH (P0A1R5), hisF (P0A1R3)
- Salmonella typhimurium (strain LT2 / SGSC1412 / ATCC 700720): hisH (P0A1R4), hisF (P0A1R2)
- Schizosaccharomyces pombe (strain 972 / ATCC 24843) (Fission yeast): his4 (O94303)
- Serratia proteamaculans (strain 568): hisF (A8GC74)
- Shewanella amazonensis (strain ATCC BAA-1098 / SB2B): hisF (A1S6Z6)
- Shewanella baltica (strain OS155 / ATCC BAA-1091): hisF (A3D5B1)
- Shewanella baltica (strain OS185): hisF (A6WP22)
- Shewanella baltica (strain OS195): hisF (A9L4C0)
- Shewanella baltica (strain OS223): hisF (B8E999)
- Shewanella denitrificans (strain OS217 / ATCC BAA-1090 / DSM 15013): hisF (Q12NT0)
- Shewanella frigidimarina (strain NCIMB 400): hisF (Q083K1)
- Shewanella halifaxensis (strain HAW-EB4): hisF (B0TQY8)
- Shewanella loihica (strain ATCC BAA-1088 / PV-4): hisH (A3QF19), hisF (A3QF21)
- Shewanella oneidensis (strain ATCC 700550 / JCM 31522 / CIP 106686 / LMG 19005 / NCIMB 14063 / MR-1): hisH (Q8EFB4), hisF (Q8CX42)
- Shewanella pealeana (strain ATCC 700345 / ANG-SQ1): hisF (A8H5E5)
- Shewanella piezotolerans (strain WP3 / JCM 13877): hisF (B8CR54)
- Shewanella putrefaciens (strain CN-32 / ATCC BAA-453): hisF (A4Y7H2)
- Shewanella sediminis (strain HAW-EB3): hisH (A8FWC9), hisF (A8FWD1)
- Shewanella sp. (strain ANA-3): hisF (A0KWB0)
- Shewanella sp. (strain MR-4): hisF (Q0HJ99)
- Shewanella sp. (strain MR-7): hisF (Q0HUN4)
- Shewanella sp. (strain W3-18-1): hisF (A1RJ16)
- Shewanella woodyi (strain ATCC 51908 / MS32): hisF (B1KRF9)
- Shigella boydii serotype 18 (strain CDC 3083-94 / BS512): hisF (B2TYF5)
- Shigella boydii serotype 4 (strain Sb227): hisH (Q323I9), hisF (Q323I7)
- Shigella dysenteriae serotype 1 (strain Sd197): hisH (Q32EF2), hisF (Q32EF4)
- Shigella flexneri: hisH (Q83KJ5), hisF (Q83R03)
- Shigella flexneri serotype 5b (strain 8401): hisF (Q0T3A2)
- Shigella sonnei (strain Ss046): hisH (Q3Z0G2), hisF (Q3Z0G0)
- Shouchella clausii (strain KSM-K16) (Alkalihalobacillus clausii): hisH (Q5WDI0), hisF (Q5WDI2)
- Sinorhizobium fredii (strain NBRC 101917 / NGR234): hisF (C3MBC1)
- Sinorhizobium medicae (strain WSM419) (Ensifer medicae): hisF (A6UEK3)
- Sodalis glossinidius (strain morsitans): hisF (Q2NTX6)
- Solibacter usitatus (strain Ellin6076): hisF (Q01ZU6)
- Solidesulfovibrio magneticus (strain ATCC 700980 / DSM 13731 / RS-1) (Desulfovibrio magneticus): hisF (C4XS73)
- Sorangium cellulosum (strain So ce56) (Polyangium cellulosum (strain So ce56)): hisF (A9GBI6)
- Sphingopyxis alaskensis (strain DSM 13593 / LMG 18877 / RB2256) (Sphingomonas alaskensis): hisF (Q1GNC3)
- Staphylococcus aureus (strain COL): hisH (Q5HCM2), hisF (Q5HCM4)
- Staphylococcus aureus (strain JH1): hisF (A6U558)
- Staphylococcus aureus (strain JH9): hisF (A5IWA0)
- Staphylococcus aureus (strain MRSA252): hisH (Q6GDC9), hisF (Q6GDD1)
- Staphylococcus aureus (strain MSSA476): hisH (Q6G600), hisF (Q6G602)
- Staphylococcus aureus (strain MW2): hisH (P64365), hisF (Q8NUI3)
- Staphylococcus aureus (strain Mu3 / ATCC 700698): hisF (A7X763)
- Staphylococcus aureus (strain Mu50 / ATCC 700699): hisH (P64363), hisF (P64361)
- Staphylococcus aureus (strain N315): hisH (P64364), hisF (P64362)
- Staphylococcus aureus (strain Newman): hisF (A6QKG1)
- Staphylococcus aureus (strain USA300 / TCH1516): hisF (A8Z5H3)
- Staphylococcus aureus (strain USA300): hisF (Q2FDI8)
- Staphylococcus aureus (strain bovine RF122 / ET3-1): hisH (Q2YZ69), hisF (Q2YZ71)
- Staphylococcus carnosus (strain TM300): hisF (B9DIP1)
- Staphylococcus epidermidis (strain ATCC 12228 / FDA PCI 1200): hisH (Q8CTV0), hisF (Q8CQ92)
- Staphylococcus epidermidis (strain ATCC 35984 / DSM 28319 / BCRC 17069 / CCUG 31568 / BM 3577 / RP62A): hisH (Q5HKP0), hisF (Q5HKP2)
- Staphylococcus saprophyticus subsp. saprophyticus (strain ATCC 15305 / DSM 20229 / NCIMB 8711 / NCTC 7292 / S-41): hisH (Q4A047), hisF (Q4A049)
- Stenotrophomonas maltophilia (strain K279a): hisF (B2FPM4)
- Stenotrophomonas maltophilia (strain R551-3): hisF (B4STP2)
- Streptococcus gordonii (strain Challis / ATCC 35105 / BCRC 15272 / CH1 / DL1 / V288): hisH (A8AY26), hisF (A8AY24)
- Streptococcus mutans serotype c (strain ATCC 700610 / UA159): hisH (Q8DTR1), hisF (Q8DTR3)
- Streptococcus sanguinis (strain SK36): hisH (A3CNT2), hisF (A3CNT0)
- Streptomyces avermitilis (strain ATCC 31267 / DSM 46492 / JCM 5070 / NBRC 14893 / NCIMB 12804 / NRRL 8165 / MA-4680): hisH (Q82AA2), hisF (Q82A99)
- Streptomyces coelicolor (strain ATCC BAA-471 / A3(2) / M145): hisH (P16249), hisF (Q9S2T7)
- Streptomyces griseus subsp. griseus (strain JCM 4626 / CBS 651.72 / NBRC 13350 / KCC S-0626 / ISP 5235): hisF (B1W0M6)
- Stutzerimonas stutzeri (strain A1501) (Pseudomonas stutzeri): hisF (A4VRV9)
- Sulfolobus acidocaldarius (strain ATCC 33909 / DSM 639 / JCM 8929 / NBRC 15157 / NCIMB 11770): hisH (Q4J8I5), hisF (Q4J8I9)
- Sulfurihydrogenibium sp. (strain YO3AOP1): hisF (B2V9M8)
- Sulfurimonas denitrificans (strain ATCC 33889 / DSM 1251) (Thiomicrospira denitrificans (strain ATCC 33889 / DSM 1251)): hisH (Q30PY0), hisF (Q30NR6)
- Sulfurisphaera tokodaii (strain DSM 16993 / JCM 10545 / NBRC 100140 / 7) (Sulfolobus tokodaii): hisH (Q970Y7), hisF (Q970Z0)
- Sulfurovum sp. (strain NBC37-1): hisF (A6QCU4)
- Symbiobacterium thermophilum (strain DSM 24528 / JCM 14929 / IAM 14863 / T): hisH (Q67KH8), hisF (Q67KI0)
- Synechococcus elongatus (strain ATCC 33912 / PCC 7942 / FACHB-805) (Anacystis nidulans R2): hisH (Q31N58)
- Synechococcus sp. (strain ATCC 27144 / PCC 6301 / SAUG 1402/1) (Anacystis nidulans): hisH (Q5MZ63), hisF (Q5N0H4)
- Synechococcus sp. (strain CC9311): hisF (Q0ICA6)
- Synechococcus sp. (strain CC9605): hisH (Q3AI95), hisF (Q3ALF6)
- Synechococcus sp. (strain CC9902): hisH (Q3AYZ0), hisF (Q3AWY4)
- Synechococcus sp. (strain JA-2-3B'a(2-13)) (Cyanobacteria bacterium Yellowstone B-Prime): hisH (Q2JN09)
- Synechococcus sp. (strain JA-3-3Ab) (Cyanobacteria bacterium Yellowstone A-Prime): hisH (Q2JVR1)
- Synechocystis sp. (strain ATCC 27184 / PCC 6803 / Kazusa): hisH (Q55805), hisF (P74106)
- Syntrophobacter fumaroxidans (strain DSM 10017 / MPOB): hisF (A0LFI1)
- Syntrophomonas wolfei subsp. wolfei (strain DSM 2245B / Goettingen): hisF (Q0AW41)
- Syntrophotalea carbinolica (strain DSM 2380 / NBRC 103641 / GraBd1) (Pelobacter carbinolicus): hisH (Q3A135), hisF (Q3A137)
- Teredinibacter turnerae (strain ATCC 39867 / T7901): hisF (C5BMF5)
- Thermoanaerobacter pseudethanolicus (strain ATCC 33223 / 39E) (Clostridium thermohydrosulfuricum): hisF (Q9RPQ4)
- Thermoanaerobacter sp. (strain X514): hisF (B0K629)
- Thermobifida fusca (strain YX): hisH (Q47QS5), hisF (Q47QS3)
- Thermococcus gammatolerans (strain DSM 15229 / JCM 11827 / EJ3): hisF (C5A7A2)
- Thermococcus kodakarensis (strain ATCC BAA-918 / JCM 12380 / KOD1) (Pyrococcus kodakaraensis (strain KOD1)): hisH (Q5JFV0), hisF (Q5JFU8)
- Thermococcus onnurineus (strain NA1): hisF (B6YWA9)
- Thermodesulfovibrio yellowstonii (strain ATCC 51303 / DSM 11347 / YP87): hisF (B5YIB7)
- Thermomicrobium roseum (strain ATCC 27502 / DSM 5159 / P-2): hisF (B9KXJ6)
- Thermosynechococcus vestitus (strain NIES-2133 / IAM M-273 / BP-1): hisH (Q8DIP5), hisF (Q8DJN7)
- Thermotoga maritima (strain ATCC 43589 / DSM 3109 / JCM 10099 / NBRC 100826 / MSB8): hisH (Q9X0C8), hisF (Q9X0C6)
- Thermotoga petrophila (strain ATCC BAA-488 / DSM 13995 / JCM 10881 / RKU-1): hisF (A5INE6)
- Thermotoga sp. (strain RQ2): hisF (B1L873)
- Thermus thermophilus (strain ATCC 27634 / DSM 579 / HB8): hisH (Q7SIC0), hisF (Q7SIB9)
- Thermus thermophilus (strain ATCC BAA-163 / DSM 7039 / HB27): hisH (P61781), hisF (P62453)
- Thioalkalivibrio sulfidiphilus (strain HL-EbGR7): hisF (B8GU32)
- Thiobacillus denitrificans (strain ATCC 25259 / T1): hisH (Q3SEU6), hisF (Q3SEU8)
- Tolumonas auensis (strain DSM 9187 / NBRC 110442 / TA 4): hisF (C4LFI4)
- Trichlorobacter lovleyi (strain ATCC BAA-1151 / DSM 17278 / SZ) (Geobacter lovleyi): hisF (B3E617)
- Trichodesmium erythraeum (strain IMS101): hisH (Q113E7)
- Trichormus variabilis (strain ATCC 29413 / PCC 7937) (Anabaena variabilis): hisH (Q3M5W4), hisF (Q3MEF5)
- Variovorax paradoxus (strain S110): hisF (C5CQK0)
- Verminephrobacter eiseniae (strain EF01-2): hisF (A1WR24)
- Vesicomyosocius okutanii subsp. Calyptogena okutanii (strain HA): hisF (A5CXY8)
- Vibrio atlanticus (strain LGP32) (Vibrio splendidus (strain Mel32)): hisF (B7VGZ7)
- Vibrio campbellii (strain ATCC BAA-1116): hisF (A7MX10)
- Vibrio cholerae serotype O1 (strain ATCC 39315 / El Tor Inaba N16961): hisH (Q9KSX0), hisF (Q9KSW8)
- Vibrio cholerae serotype O1 (strain ATCC 39541 / Classical Ogawa 395 / O395): hisF (A5F289)
- Vibrio cholerae serotype O1 (strain M66-2): hisF (C3LLI5)
- Vibrio parahaemolyticus serotype O3:K6 (strain RIMD 2210633): hisH (Q87QK8), hisF (Q87QK6)
- Vibrio vulnificus (strain CMCP6): hisH (Q8D8Q3), hisF (Q8D8Q5)
- Vibrio vulnificus (strain YJ016): hisH1 (Q7MLS3), hisH2 (Q7MPP4), hisH3 (Q7MPK8), hisF1 (Q7MLS1), hisF2 (Q7MPP3), hisF3 (Q7MPK7)
- Wolinella succinogenes (strain ATCC 29543 / DSM 1740 / CCUG 13145 / JCM 31913 / LMG 7466 / NCTC 11488 / FDC 602W) (Vibrio succinogenes): hisH (Q7M9X0), hisF (Q7MAS1)
- Xanthobacter versatilis: hisF (A7IHN9)
- Xanthomonas campestris pv. campestris (strain 8004): hisH (Q4UU43), hisF (Q4UU45)
- Xanthomonas campestris pv. campestris (strain ATCC 33913 / DSM 3586 / NCPPB 528 / LMG 568 / P 25): hisH (Q8P9P1), hisF (Q8P9N9)
- Xanthomonas campestris pv. campestris (strain B100): hisF (B0RSL9)
- Xanthomonas citri pv. citri (strain 306): hisH (Q8PLG8), hisF (Q8PLG6)
- Xanthomonas euvesicatoria pv. vesicatoria (strain 85-10) (Xanthomonas campestris pv. vesicatoria): hisH (Q3BUF4), hisF (Q3BUF2)
- Xanthomonas oryzae pv. oryzae (strain KACC10331 / KXO85): hisH (Q5H0K8), hisF (Q5H0K6)
- Xanthomonas oryzae pv. oryzae (strain MAFF 311018): hisH (Q2P3K0), hisF (Q2P3J8)
- Xylella fastidiosa (strain 9a5c): hisH (Q9PBC8), hisF (Q9PBD0)
- Xylella fastidiosa (strain M12): hisF (B0U3A8)
- Xylella fastidiosa (strain M23): hisF (B2I5X6)
- Xylella fastidiosa (strain Temecula1 / ATCC 700964): hisH (Q87C32), hisF (Q87C34)
- Yersinia enterocolitica serotype O:8 / biotype 1B (strain NCTC 13174 / 8081): hisF (A1JTW3)
- Yersinia pestis: hisH (Q8ZFX8), hisF (Q8ZFY0)
- Yersinia pestis (strain Pestoides F): hisF (A4TKK8)
- Yersinia pestis bv. Antiqua (strain Antiqua): hisF (Q1C9R6)
- Yersinia pestis bv. Antiqua (strain Nepal516): hisF (Q1CGW5)
- Yersinia pseudotuberculosis serotype I (strain IP32953): hisH (Q66C52), hisF (Q66C54)
- Yersinia pseudotuberculosis serotype IB (strain PB1/+): hisF (B2JZM4)
- Yersinia pseudotuberculosis serotype O:1b (strain IP 31758): hisF (A7FJH5)
- Yersinia pseudotuberculosis serotype O:3 (strain YPIII): hisF (B1JPW5)
- Zymomonas mobilis subsp. mobilis (strain ATCC 31821 / ZM4 / CP4): hisH (Q5NMD4), hisF (Q5NMD6)

This is EC 4.3.2.10, imidazole glycerol-phosphate synthase.
Other names: IGP synthase
Class: Lyases (EC 4.-.-.-) > Carbon-nitrogen lyases (EC 4.3.-.-) > Lyases acting on amides, amidines, etc (EC 4.3.2.-)
Comments:
- The enzyme is involved in histidine biosynthesis, as well as purine nucleotide biosynthesis.
- The enzymes from archaea and bacteria are heterodimeric.
- A glutaminase component (cf. EC 3.5.1.2) produces an ammonia molecule that is transferred by a 25 A tunnel to a cyclase component, which adds it to the imidazole ring, leading to lysis of the molecule and cyclization of one of the products.
- The glutminase subunit is only active within the dimeric complex.
- In fungi and plants the two subunits are combined into a single polypeptide. (part 2 of 2)
